Regulon: LiaR regulon
Organism: Bacillus subtilis subsp. subtilis str. 168
Source: RegPrecise 3
Regulator type: Transcription factor
Regulation mode: activator
Size: 6 genes in 1 operons
Method: comparative genomics reconstruction; positions are relative to the first gene's start codon
Biological process: Cell wall-active antibiotics stress response
Effector: LiaS, sensor histidine kinase (bacitracin, nisin, ramoplanin, vancomycin)
Regulator family: OmpR
Regulator locus tag: BSU33080
Regulog: LiaR - Bacillales

Regulated operons:
Operon liaI-liaH-liaG-liaF-liaS-liaR
  Site: ATACGACTCCGGTCTTAT at -99 (score 5.2)
  liaI (BSU33130): Predicted membrane protein LiaI
  liaH (BSU33120): Protein LiaH, similar to phage shock protein A
  liaG (BSU33110): Conserved membrane protein LiaG
  liaF (BSU33100): Inhibitor of LiaR-dependent gene expression LiaF
  liaS (BSU33090): Two-component sensor histidine kinase sensing cell wall stress
  liaR (BSU33080): Two component transcriptional regulator, LuxR family
